Glucomannans (cpd27164) in ModelSEED biochemistry

formula C24H40O21R2, charge 0; SMILES *O[C@@H]1O[C@H](CO)[C@@H](O[C@@H]2O[C@H](CO)[C@@H](O[C@@H]3O[C@H](CO)[C@@H](O[C@@H]4O[C@H](CO)[C@@H](O*)[C@H](O)[C@H]4O)[C@H](O)[C@H]3O)[C@H](O)[C@@H]2O)[C@H](O)[C@@H]1O

Synonyms: a glucomannan

MetaCyc Glucomannans

Formed in:
- GDP-mannose + Glucomannans <=> GDP + Glucomannans (rxn60813)